ATP12 (SGD:S000003716)
Organism: Saccharomyces cerevisiae S288C
Type: Gene Ontology causal activity model

Annotated activities:
- ATP12 acts in mitochondrial proton-transporting ATP synthase complex assembly [mutant phenotype: PMID 2142305]
- ATP12 has protein domain specific binding; input ATP1 [physical interaction: PMID 10747017]
Other statements:
- ATP12 (located in mitochondrion) [high throughput direct assay: PMID 16823961]